Organism: Homo sapiens
Category: Metabolite Pathway / Drug Action

Compounds and other labels in the diagram:
Treosulfan

Pathway: Treosulfan Drug Metabolism Action Pathway (SMP0144757, PW146425)